Organism: Halalkalibacterium halodurans (strain ATCC BAA-125 / DSM 18197 / FERM 7344 / JCM 9153 / C-125) (Bacillus halodurans)

Sub-pathway: D-alanine from L-alanine
Step 1 of 1: Alanine racemase, gene alr (BH0520), UniProt Q9KFF9, EC 5.1.1.1
  L-alanine = D-alanine [RHEA:20249]
  Cofactors: pyridoxal 5'-phosphate
  Function: Catalyzes the interconversion of L-alanine and D-alanine. May also act on other amino acids.
  Evidence for the pathway: by sequence model

Pathway: D-alanine biosynthesis (amino-acid biosynthesis) in Halalkalibacterium halodurans (strain ATCC BAA-125 / DSM 18197 / FERM 7344 / JCM 9153 / C-125) (Bacillus halodurans).
